ammonia oxidation I (aerobic)

3 reactions in ModelSEED biochemistry, ordered through shared intermediates.

1. AMO (rxn19165): O2 + NH3 + Donor-H2 <=> H2O + Hydroxylamine + Acceptor. EC 1.14.99.39
2. Hydroxylamine:oxygen oxidoreductase (rxn00570): O2 + Hydroxylamine => H2O + Nitrite. EC 1.7.3.4, 1.7.3.6
3. hydroxylamine:oxygen oxidoreductase (rxn47502): H2O [inside] + Hydroxylamine [inside] + 4 Cytochromes-C-Oxidized [outside] <=> 4 H+ [inside] + Nitrite [inside] + 4 Cytochromes-C-Reduced [outside]

Classes: Ammonia Oxidation; Denitrification; Chemoautotrophic Energy Metabolism; Nitrogen Compound Metabolism; Anaerobic Respiration; ; Inorganic Nutrient Metabolism; Generation of Precursor Metabolite and Energy; Degradation/Utilization/Assimilation

Contained in: ammonia oxidation IV (autotrophic ammonia oxidizers); nitrifier denitrification